EC 1.1.1.412: 2-alkyl-3-oxoalkanoate reductase (BRENDA)
Reaction: a (2R,3S)-2-alkyl-3-hydroxyalkanoate + NADP+ = an (R)-2-alkyl-3-oxoalkanoate + NADPH + H+
Class: Oxidoreductases > Acting on the CH-OH group of donors > With NAD+ or NADP+ as acceptor
Synonyms: 2-alkyl-3-ketoalkanoic acid reductase, oleD
MetaCyc pathways: cis-alkene biosynthesis; hentriaconta-3,6,9,12,15,19,22,25,28-nonaene biosynthesis

Bonnett, S.A.; Papireddy, K.; Higgins, S.; del Cardayre, S.; Reynolds, K.A. Functional characterization of an NADPH dependent 2-alkyl-3-ketoalkanoic acid reductase involved in olefin biosynthesis in Stenotrophomonas maltophilia (2011), Biochemistry, 50, 9633-9640 .
Organisms: Stenotrophomonas maltophilia, Stenotrophomonas maltophilia K279a
Protein: oleD (B2FI29) [Stenotrophomonas maltophilia, Stenotrophomonas maltophilia K279a]
Natural substrates and products: (2R,3S)-2-alkyl-3-hydroxyalkanoate + NADP+ <=> (R)-2-alkyl-3-oxoalkanoate + NADPH + H+ [Stenotrophomonas maltophilia, Stenotrophomonas maltophilia K279a]; (R)-2-alkyl-3-oxoalkanoate + NADPH + H+ <=> (2R,3S)-2-alkyl-3-hydroxyalkanoate + NADP+ [Stenotrophomonas maltophilia, Stenotrophomonas maltophilia K279a]
Substrates and products: (2R,3S)-2-hexyl-3-hydroxydecanoic acid + NADPH + H+ -> ? [Stenotrophomonas maltophilia, Stenotrophomonas maltophilia K279a]; (2R/2S)-2-hexyl-3-oxodecanoic acid + NADPH + H+ -> ? (13% activity compared to syn-2-decyl-3-hydroxytetradecanoic acid) [Stenotrophomonas maltophilia, Stenotrophomonas maltophilia K279a]; no activity with syn-2-butyl-3-hydroxyoctanoic acid, 3-oxodecanoic acid, and 3-hydroxydecanoic acid [Stenotrophomonas maltophilia, Stenotrophomonas maltophilia K279a]; syn-2-decyl-3-hydroxytetradecanoic acid + NADPH + H+ -> ? (100% activity) [Stenotrophomonas maltophilia]; syn-2-hexyl-3-hydroxydecanoic acid + NADPH + H+ -> ? (15% activity compared to syn-2-decyl-3-hydroxytetradecanoic acid) [Stenotrophomonas maltophilia]; syn-2-octyl-3-hydroxydodecanoic acid + NADPH + H+ -> ? (20% activity compared to syn-2-decyl-3-hydroxytetradecanoic acid) [Stenotrophomonas maltophilia]
Cofactors: NADP+ [Stenotrophomonas maltophilia]; NADPH [Stenotrophomonas maltophilia]
KM: 0.024 mM for NADP+ (at pH 8.0 and 25°C) [Stenotrophomonas maltophilia]; 0.026 mM for NADPH (at pH 8.0 and 25°C) [Stenotrophomonas maltophilia]; 0.031 mM for syn-2-decyl-3-hydroxytetradecanoic acid (at pH 8.0 and 25°C) [Stenotrophomonas maltophilia]; 0.161 mM for (2R/2S)-2-hexyl-3-oxodecanoic acid (at pH 8.0 and 25°C) [Stenotrophomonas maltophilia]; 0.181 mM for (2R,3S)-2-hexyl-3-hydroxydecanoic acid (at pH 8.0 and 25°C) [Stenotrophomonas maltophilia]; 0.202 mM for syn-2-hexyl-3-hydroxydecanoic acid (at pH 8.0 and 25°C) [Stenotrophomonas maltophilia]; 0.214 mM for syn-2-octyl-3-hydroxydodecanoic acid (at pH 8.0 and 25°C) [Stenotrophomonas maltophilia]
kcat: 0.97 s-1 for (2R/2S)-2-hexyl-3-oxodecanoic acid (at pH 8.0 and 25°C) [Stenotrophomonas maltophilia]; 1.2 s-1 for syn-2-hexyl-3-hydroxydecanoic acid (at pH 8.0 and 25°C) [Stenotrophomonas maltophilia]; 1.3 s-1 for (2R,3S)-2-hexyl-3-hydroxydecanoic acid (at pH 8.0 and 25°C) [Stenotrophomonas maltophilia]; 1.4 s-1 for syn-2-decyl-3-hydroxytetradecanoic acid (at pH 8.0 and 25°C) [Stenotrophomonas maltophilia]; 2 s-1 for syn-2-octyl-3-hydroxydodecanoic acid (at pH 8.0 and 25°C) [Stenotrophomonas maltophilia]
kcat/KM: 6 mM-1 s-1 for (2R/2S)-2-hexyl-3-oxodecanoic acid (at pH 8.0 and 25°C) [Stenotrophomonas maltophilia]; 6 mM-1 s-1 for syn-2-hexyl-3-hydroxydecanoic acid (at pH 8.0 and 25°C) [Stenotrophomonas maltophilia]; 7.3 mM-1 s-1 for (2R,3S)-2-hexyl-3-hydroxydecanoic acid (at pH 8.0 and 25°C) [Stenotrophomonas maltophilia]; 9.6 mM-1 s-1 for syn-2-octyl-3-hydroxydodecanoic acid (at pH 8.0 and 25°C) [Stenotrophomonas maltophilia]; 47.9 mM-1 s-1 for syn-2-decyl-3-hydroxytetradecanoic acid (at pH 8.0 and 25°C) [Stenotrophomonas maltophilia]
Function: metabolism (the enzyme is involved in olefin biosynthesis) [Stenotrophomonas maltophilia]
Subunits: homodimer (2 * 36000, SDS-PAGE) [Stenotrophomonas maltophilia]; homodimer (2 * 36472, calculated from amino acid sequence) [Stenotrophomonas maltophilia]
Molecular weight: 77124 Da (His6-tagged enzyme, calculated from amino acid sequence) [Stenotrophomonas maltophilia]
Cloning: expressed in Escherichia coli BL21(DE3) cells [Stenotrophomonas maltophilia]
Purification: Ni2+-agarose affinity column chromatography [Stenotrophomonas maltophilia]
Names used: 2-alkyl-3-ketoalkanoic acid reductase [Stenotrophomonas maltophilia]; oleD [Stenotrophomonas maltophilia]

Kancharla, P.; Bonnett, S.A.; Reynolds, K.A. Stenotrophomonas maltophilia OleC-catalyzed ATP-dependent formation of long-chain Z-olefins from 2-alkyl-3-hydroxyalkanoic acids (2016), ChemBioChem, 17, 1426-1429 .
Organisms: Stenotrophomonas maltophilia, Stenotrophomonas maltophilia K279a
Protein: oleD (B2FI29) [Stenotrophomonas maltophilia, Stenotrophomonas maltophilia K279a]
Natural substrates and products: (R)-2-alkyl-3-oxoalkanoate + NADPH + H+ <=> (2R,3S)-2-alkyl-3-hydroxyalkanoate + NADP+ [Stenotrophomonas maltophilia, Stenotrophomonas maltophilia K279a]
Cofactors: NADPH [Stenotrophomonas maltophilia]
Names used: oleD [Stenotrophomonas maltophilia]